T-box(Phe) regulon
Streptococcus gallolyticus UCN34, RegPrecise 3

Biological process: Amino acid metabolism
Effector: Phe-tRNA
Regulator family: RF00230
Regulog: T-box(Phe) - Streptococcaceae
Regulator type: RNA regulatory element
Size: 3 genes in 1 operons
Method: comparative genomics reconstruction; positions are relative to the first gene's start codon

Regulated operons:
- pheS-paiA-pheT. Element: TGTCTTATGAGACTA... at -138 (score 41.4). Genes: pheS (GALLO_0799): Phenylalanyl-tRNA synthetase alpha chain (EC 6.1.1.20); paiA (GALLO_0800): acetyltransferase, GNAT family; pheT (GALLO_0801): Phenylalanyl-tRNA synthetase beta chain (EC 6.1.1.20).
